Organism: Homo sapiens

Regulation collected from pathway and interaction resources:
ADRM1+PSMA1+PSMA2+PSMA3+PSMA4+PSMA5+PSMA6+PSMA7+PSMB1+PSMB2+PSMB3+PSMB4+PSMB5+PSMB6+PSMB7+PSMC1+PSMC2+PSMC3+PSMC4+PSMC5+PSMC6+PSMD1+PSMD11+PSMD12+PSMD13+PSMD14+PSMD2+PSMD3+PSMD4+PSMD6+PSMD7+PSMD8+SEM1 complex inhibits [this complex] [SIGNOR; PMID 15571818]

Target: gH+UBB
Identifier: complex of P03231_P0CG47